Organism: Homo sapiens

Receptors in cell-cell communication lists:
IL1RAP (Interleukin-1 receptor accessory protein): listed by CellPhoneDB v5, Cellinker (via LIANA), ConnectomeDB2025; ligand-receptor; inferred from the human pair; PMID 29100073, 34966732, 22357843, 25908590
IL1RAPL1 (Interleukin-1 receptor accessory protein-like 1): listed by CellPhoneDB v5, Cellinker (via LIANA), ConnectomeDB2025; ligand-receptor; inferred from the human pair; PMID 29100073, 34966732, 21926414, 25908590
SLITRK3 (SLIT and NTRK-like protein 3): listed by Cellinker (via LIANA), ConnectomeDB2025; most lists have ligand and receptor the other way round; inferred from the human pair; PMID 23345436
FAM187B (Protein FAM187B): listed by Cellinker (via LIANA)
IL1RAPL2 (X-linked interleukin-1 receptor accessory protein-like 2): listed by Cellinker (via LIANA)
LRFN1 (Leucine-rich repeat and fibronectin type III domain-containing protein 1): listed by Cellinker (via LIANA)
LRFN4 (Leucine-rich repeat and fibronectin type-III domain-containing protein 4): listed by Cellinker (via LIANA); most lists have ligand and receptor the other way round
LRFN5 (Leucine-rich repeat and fibronectin type-III domain-containing protein 5): listed by Cellinker (via LIANA); most lists have ligand and receptor the other way round
LRIT2 (Leucine-rich repeat, immunoglobulin-like domain and transmembrane domain-containing protein 2): listed by Cellinker (via LIANA)
LRRC4B (Leucine-rich repeat-containing protein 4B): listed by ConnectomeDB2025; most lists have ligand and receptor the other way round; inferred from the human pair; PMID 23345436
NLGN3 (Neuroligin-3): listed by ConnectomeDB2025; inferred from the human pair; PMID 33758193
SIRPG (Signal-regulatory protein gamma): listed by Cellinker (via LIANA)
SLITRK1 (SLIT and NTRK-like protein 1): listed by ConnectomeDB2025; most lists have ligand and receptor the other way round; PMID 23345436
SLITRK2 (SLIT and NTRK-like protein 2): listed by ConnectomeDB2025; most lists have ligand and receptor the other way round; PMID 23345436, 25989451
SLITRK4 (SLIT and NTRK-like protein 4): listed by Cellinker (via LIANA)
SLITRK6 (SLIT and NTRK-like protein 6): listed by Cellinker (via LIANA)

Ligand: PTPRD
Protein name: Receptor-type tyrosine-protein phosphatase delta